MNXR133261: protein-tyrosine-phosphatase

Reaction: 8-Fluoro-4-methylumbelliferone + phosphate = 8-Fluoro-4-methylumbelliferyl phosphate + H2O
Not balanced or not checked.
EC numbers: 3.1.3.48 (protein-tyrosine-phosphatase)

The same reaction in each source database:
- SABIO-RK 7187: H2O + 8-Fluoro-4-methylumbelliferyl phosphate = Phosphate + 8-Fluoro-4-methylumbelliferone
